MNXR120217: reaction in the MetaNetX namespace

Reaction: deoxynortryptoquialanone + H(+) + O2 + NADPH = tryptoquialanone + NADP(+) + H2O
Mass and charge balanced.
EC numbers: 1.14.13

The same reaction in each source database:
- MetaCyc RXN-16589: deoxynortryptoquialanone + NADPH + H+ + dioxygen => tryptoquialanone + NADP+ + H2O
- ModelSEED rxn47433: NADPH + O2 + H+ + deoxynortryptoquialanone = H2O + NADP + tryptoquialanone
